A human disease entry

[Genes]
NLRP3 (NLR family pyrin domain containing 3)

[Pathways]
NOD-like receptor signaling pathway (hsa04621)
C-type lectin receptor signaling pathway (hsa04625)

[Networks]
NLR signaling (nt06521)

The disease described above: CINCA syndrome
KEGG disease H02556
Also called: Chronic infantile neurologic cutaneous and articular syndrome
Category: Immune system disease

Chronic infantile neurological cutaneous and articular (CINCA) syndrome, also known as neonatal onset multisystemic inflammatory disease (NOMID), is a rare congenital inflammatory disorder characterized by neonatal onset of cutaneous symptoms, chronic meningitis, and joint manifestations with recurrent fever and inflammation. It represents the most severe phenotype of the cryopyrin-associated periodic syndrome (CAPS).

[Parent group]
Cryopyrin associated periodic syndrome

[Subgroups]
Neonatal onset multisystemic inflammatory disease

[Classification]
Human diseases in ICD-11 classification > 04 Diseases of the immune system > Autoinflammatory disorders > 4A60  Monogenic autoinflammatory syndromes
Pathway-based classification of diseases > Immune system > nt06521  NLR signaling

[Cross-references]
ICD-11: 4A60.1
MeSH: D056587
OMIM: 607115

[References]
Finetti M et al. Chronic Infantile Neurological Cutaneous and Articular (CINCA) syndrome: a review. Orphanet J Rare Dis 11:167 (2016) doi:10.1186/s13023-016-0542-8
Feldmann J et al. Chronic infantile neurological cutaneous and articular syndrome is caused by mutations in CIAS1, a gene highly expressed in polymorphonuclear cells and chondrocytes. Am J Hum Genet 71:198-203 (2002) PMID:12032915 [NLRP3]
